Nhlh2 (MGI:MGI:97324)
GO-CAM causal activity model. Organism: Mus musculus.

Annotated activities:
- Nhlh2 acts causally upstream of or within ovulation cycle [mutant phenotype: PMID 15465527]